STAT3 pathway as a molecular target for resveratrol in breast cancer treatment
STAT3 pathway as a molecular target for resveratrol in breast cancer treatment. Zeynab Kohandel, et al. Cancer Cell Int. 2021;21:468. PMC8422731, F1

The classical STAT3 Signaling Pathway in Cancer Cells. Binding of IL-6 to its membrane-bound IL-6 receptor α (IL-6R) and IL-6 receptor β (also known as gp130) results in formation of IL-6/IL-6R/gp130 complex. The IL-6/IL-6R/gp130 complex activates the JAKs by phosphorylation which results in STAT3 phosphorylation and activation. STAT3 activation can be achieved by phosphorylation via other factors such as growth factors (i.e. FGF, IGF and EGF). These growth factors bind to their cognate membrane receptors. Upon phosphorylation, STAT3 forms a homodimer which translocates into the nucleus to bind to the promotor region of target genes and activates target gene transcription

Text mining of the figure suggests these Homo sapiens genes: STAT3, EGF, EGFR
